EC 3.6.5.3, protein-synthesizing GTPase (SABIO-RK enzyme)
Other names: GTP phosphohydrolase (mRNA-translation-assisting); elongation factor (EF); initiation factor (IF); peptide-release or termination factor
Class: Hydrolases > Acting on acid anhydrides > Acting on GTP to facilitate cellular and subcellular movement

Reactions measured:
- H2O + GTP <-> Phosphate + GDP